Candidate Homo sapiens genes, from OCR of the figure and alias matching: GNB4, GNB5, CXCL12, CXCR4, GNB3, GNB2, GNB1

Caption: Schematic diagram showing the interactions between the SDF-1 and GABA signaling pathways, and subsequent effects on neuronal movement. (A) SDF-1 binding to CXCR4 leads to G-protein mediated activation of GIRK channels and hyperpolarization by potassium efflux. GABA binding to the GABAA receptor leads to opening of the chloride channel and depolarization through chloride efflux. Each pathway antagonizes the other's effect on the depolarization state and thus movement rates. (B) The combined effect of GABA and SDF-1 signaling on the GnRH neuron under normal movement conditions is relatively rapid and organized (‘Normal’, left). Inhibiting SDF-1 while GABA signaling remains intact slows the forward movement rate as neurons become depolarized, but the organizing effect of GABA maintains the forward trajectory of the GnRH neurons (‘Slowed’, middle). Inhibiting both GABA and SDF-1 signaling restores the rate of forward movement to higher levels as the depolarizing effect of GABA is removed, but the organizing effects are lost and movement is more random (‘Disorganized’, right).
Paper: SDF and GABA interact to regulate axophilic migration of GnRH neurons. Filippo Casoni, et al. J Cell Sci. 2012 Nov 1;125(21):5015-5025. PMC3533389, F4
Pathway figure: Schematic diagram showing the interactions between the SDF-1 and GABA signaling pathways, and subsequent effects on neuronal movement
